Regulon: alaS regulon
Species: Escherichia coli K-12 MG1655
Database: CoryneRegNet 7
Regulator gene: b2697, alanine--tRNA ligase/DNA-binding transcriptional repressor

Repressed targets (1):
- alaS (b2697), alanine--tRNA ligase/DNA-binding transcriptional repressor: site AACTGAAAAGTGGGAATAAGATAAGTTTTCTTGA, experimental (RegulonDB)
